EC 4.2.1.75: uroporphyrinogen-III synthase (BRENDA) (part 2 of 3)
Reaction: Hydroxymethylbilane = uroporphyrinogen III + H2O

Post-translational modification:
- UROIIIS is processed via the proteosome pathway, which can be reverted by reversibly inhibiting the proteosome with the aldehyde MG132; Homo sapiens [Fortian 2011a]
- proteolytic modification (the N-terminal extension of UROS is processed resulting in the mature enzyme of 29 kDa); Arabidopsis thaliana [Tan 2008]

Variants:
- 16 known mutations causing congenital erythropoietic porphyria in humans via alterations of the tertiary enzyme structure; Homo sapiens [Schubert 2002]
- genotype/phenotype analysis of the studied cases of congenital erythropoietic porphyria, overview; Homo sapiens [Fortian 2011a]
- identification of mutations in the uroporphyrinogen III cosynthase gene in German patients with congenital erythropoietic porphyria. Identification of four different mutations: C73R, a hotspot mutation, the promoter mutation 86A, and two missense mutations, designated G236V and L237P, the latter one encounters in the homozygous state in one of the patients; Homo sapiens [Wiederholt 2006]
- the naturally occuring clinical mutations lead to loss in activity due to structural alterations in the enzymes, overview; Homo sapiens [Mathews 2001]
- A104V (a naturally occuring mutation in the enzyme involved in congenital erythropoietic porphyria); Homo sapiens [Fortian 2011a]
- A104V a naturally occuring mutation, 60.6% activity compared to the wild-type enzyme; Homo sapiens [Fortian 2009]
- A66V (a naturally occuring mutation in the enzyme involved in congenital erythropoietic porphyria); Homo sapiens [Fortian 2011a]
- A66V (clinical mutation, altered tertiary structure); Homo sapiens [Mathews 2001]
- A66V a naturally occuring mutation, 95.6% activity compared to the wild-type enzyme; Homo sapiens [Fortian 2009]
- A69T (a naturally occuring mutation in the enzyme involved in congenital erythropoietic porphyria); Homo sapiens [Fortian 2011a]
- A69T a naturally occuring mutation, 24.4% activity compared to the wild-type enzyme; Homo sapiens [Fortian 2009]
- C73A (99% of wild-type activity); Homo sapiens [Omata 2004]
- C73A (computational modeling, structure comparison with the wild-type enzyme and the other C73 mutants); Homo sapiens [Fortian 2011b]
- C73D (computational modeling, structure comparison with the wild-type enzyme and the other C73 mutants); Homo sapiens [Fortian 2011b]
- C73L (computational modeling, structure comparison with the wild-type enzyme and the other C73 mutants); Homo sapiens [Fortian 2011b]
- C73N (computational modeling, structure comparison with the wild-type enzyme and the other C73 mutants); Homo sapiens [Fortian 2011b]
- C73R (0.24% of wild-type activity, homozygous mice are fetal lethals); Mus musculus [Bishop 2006]
- C73R (9% of wild-type activity); Homo sapiens [Omata 2004]
- C73R (a naturally occuring mutation in the enzyme involved in congenital erythropoietic porphyria, the mutant protein retains partial catalytic activity but shows reduced the enzyme stability); Homo sapiens [Fortian 2011a]
- C73R (a naturally occuring mutation in the enzyme responsible for more than one-third of all of the reported cases of the rare autosomal disease congenital erythropoietic porphyria. The mutant protein retains partial catalytic activity but shows reduced the enzyme stability); Homo sapiens [Fortian 2011b]
- C73R (the substitution drastically reduces the enzyme activity (1500fold) and stability compared to the wild type enzyme); Homo sapiens [Ben Bdira 2014]
- C73R a frequent, naturally occuring mutation of a residue of the stabilizing helical region, 14.5% activity compared to the wild-type enzyme; Homo sapiens [Fortian 2009]
- C73R/A69E (the mutant shows reduced activity compared to the wild type enzyme); Homo sapiens [Ben Bdira 2014]
- C73R/L43D (the mutant shows slightly increased activity compared to the wild type enzyme); Homo sapiens [Ben Bdira 2014]
- C73S (78% of wild-type activity); Homo sapiens [Omata 2004]
- C73S (computational modeling, structure comparison with the wild-type enzyme and the other C73 mutants); Homo sapiens [Fortian 2011b]
- C73Y (computational modeling, structure comparison with the wild-type enzyme and the other C73 mutants); Homo sapiens [Fortian 2011b]
- changes in the unfolding rate, relative to wild type, overview. Cloning, expression, and analysis of 25 missense mutants from congenital erythropoietic porphyria, CEP, patients, genotyping, overview; Homo sapiens [Fortian 2009]
- D112G (site-directed mutagenesis, 50% reduced activity compared to the wild-type enzyme); Synechococcus elongatus PCC 7942 = FACHB-805 [Roessner 2002]
- D17A (60.3% of wild-type activity); Rattus norvegicus [Li 2007]
- E114A (site-directed mutagenesis, the mutant shows activity slightly reduced compared to the wild-type enzyme); Pseudomonas syringae [Peng 2011]
- E127A (site-directed mutagenesis, unaltered activity level compared to the wild-type enzyme); Homo sapiens [Mathews 2001]
- E249stop (clinical mutation, truncated protein, loss of helix 12); Homo sapiens [Mathews 2001]
- E38A (site-directed mutagenesis, the mutant shows activity similar to the wild-type enzyme); Pseudomonas syringae [Peng 2011]
- E68A (82.8% of wild-type activity); Rattus norvegicus [Li 2007]
- E81D (a naturally occuring mutation in the enzyme involved in congenital erythropoietic porphyria); Homo sapiens [Fortian 2011a]
- E81D a naturally occuring mutation, unaltered activity compared to the wild-type enzyme; Homo sapiens [Fortian 2009]
- G188R (a naturally occuring mutation in the enzyme involved in congenital erythropoietic porphyria); Homo sapiens [Fortian 2011a]
- G188R a naturally occuring mutation, 41.4% activity compared to the wild-type enzyme; Homo sapiens [Fortian 2009]
- G188W (a naturally occuring mutation in the enzyme involved in congenital erythropoietic porphyria); Homo sapiens [Fortian 2011a]
- G188W a naturally occuring mutation, 31.6% activity compared to the wild-type enzyme; Homo sapiens [Fortian 2009]
- G225S (a naturally occuring mutation in the enzyme involved in congenital erythropoietic porphyria); Homo sapiens [Fortian 2011a]
- G225S (clinical mutation, altered tertiary structure); Homo sapiens [Mathews 2001]
- G225S a naturally occuring mutation, 32.4% activity compared to the wild-type enzyme; Homo sapiens [Fortian 2009]
- G236V (a naturally occuring mutation in the enzyme involved in congenital erythropoietic porphyria); Homo sapiens [Fortian 2011a]
- G236V a naturally occuring mutation, 34.0% activity compared to the wild-type enzyme; Homo sapiens [Fortian 2009]
- H173L (106.9% of wild-type activity); Rattus norvegicus [Li 2007]
- H173Y (a naturally occuring mutation in the enzyme involved in congenital erythropoietic porphyria); Homo sapiens [Fortian 2011a]
- H173Y a naturally occuring mutation, 72.6% activity compared to the wild-type enzyme; Homo sapiens [Fortian 2009]
- I129T (a naturally occuring mutation in the enzyme involved in congenital erythropoietic porphyria); Homo sapiens [Fortian 2011a]
- I129T (clinical mutation, altered tertiary structure); Homo sapiens [Mathews 2001]
- I129T a naturally occuring mutation, 20.0% activity compared to the wild-type enzyme; Homo sapiens [Fortian 2009]
- I219S (a naturally occuring mutation in the enzyme involved in congenital erythropoietic porphyria); Homo sapiens [Fortian 2011a]
- I219S a naturally occuring mutation, 85.0% activity compared to the wild-type enzyme; Homo sapiens [Fortian 2009]
- K10Q (39.7% of wild-type activity); Rattus norvegicus [Li 2007]
- K147Q (34.5% of wild-type activity); Rattus norvegicus [Li 2007]
- K220A (site-directed mutagenesis, slightly increased activity compared to the wild-type enzyme); Homo sapiens [Mathews 2001]
- L116A (site-directed mutagenesis, the mutant shows activity slightly reduced compared to the wild-type enzyme); Pseudomonas syringae [Peng 2011]
- L237P (a naturally occuring mutation in the enzyme involved in congenital erythropoietic porphyria); Homo sapiens [Fortian 2011a]
- L237P (the mutation is associated with congenital erythropoietic porphyria); Homo sapiens [Kang 2009, Moghbeli 2012]
- L237P a naturally occuring mutation, 57.9% activity compared to the wild-type enzyme; Homo sapiens [Fortian 2009]
- L4F (a naturally occuring mutation in the enzyme involved in congenital erythropoietic porphyria); Homo sapiens [Fortian 2011a]
- L4F (clinical mutation, altered tertiary structure); Homo sapiens [Mathews 2001]
- L4F a naturally occuring mutation, 20.2% activity compared to the wild-type enzyme; Homo sapiens [Fortian 2009]
- N121D (93.1% of wild-type activity); Rattus norvegicus [Li 2007]
- P248Q (a naturally occuring mutation in the enzyme involved in congenital erythropoietic porphyria); Homo sapiens [Fortian 2011a]
- P248Q (clinical mutation, altered tertiary structure); Homo sapiens [Mathews 2001]
- P248Q a naturally occuring mutation, 29.2% activity compared to the wild-type enzyme; Homo sapiens [Fortian 2009]
- P53L (a naturally occuring mutation in the enzyme involved in congenital erythropoietic porphyria); Homo sapiens [Fortian 2011a]
- P53L (clinical mutation, altered tertiary structure); Homo sapiens [Mathews 2001]
- P53L a naturally occuring mutation, inactive mutant, no purification of the recombinant mutant; Homo sapiens [Fortian 2009]
- Q187P (a naturally occuring mutation in the enzyme involved in congenital erythropoietic porphyria); Homo sapiens [Fortian 2011a]
- Q187P a naturally occuring mutation, 15.0% activity compared to the wild-type enzyme; Homo sapiens [Fortian 2009]
- Q249X (the mutation is associated with congenital erythropoietic porphyria); Homo sapiens [Kang 2009]
- R15Q (site-directed mutagenesis, unaltered activity level compared to the wild-type enzyme); Synechococcus elongatus PCC 7942 = FACHB-805 [Roessner 2002]
- R164A (site-directed mutagenesis, the mutation causes a decrease in enzymatic activity to about 70% that of the wild-type enzyme); Pseudomonas syringae [Peng 2011]
- R219A (site-directed mutagenesis, the mutation causes a decrease in enzymatic activity to about 25% that of the wild-type enzyme); Pseudomonas syringae [Peng 2011]
- R65A (site-directed mutagenesis, slightly reduced activity compared to the wild-type enzyme); Homo sapiens [Mathews 2001]
- S197A (site-directed mutagenesis, unaltered activity level compared to the wild-type enzyme); Homo sapiens [Mathews 2001]
- S212P (a naturally occuring mutation in the enzyme involved in congenital erythropoietic porphyria); Homo sapiens [Fortian 2011a]
- S212P (clinical mutation, altered tertiary structure); Homo sapiens [Mathews 2001]
- S212P a naturally occuring mutation, 20.0% activity compared to the wild-type enzyme; Homo sapiens [Fortian 2009]
- S47P (a naturally occuring mutation in the enzyme involved in congenital erythropoietic porphyria); Homo sapiens [Fortian 2011a]
- S47P a naturally occuring mutation, unaltered activity compared to the wild-type enzyme; Homo sapiens [Fortian 2009]
- S63A (site-directed mutagenesis, unaltered activity level compared to the wild-type enzyme); Homo sapiens [Mathews 2001]
- S68A (site-directed mutagenesis, unaltered activity level compared to the wild-type enzyme); Synechococcus elongatus PCC 7942 = FACHB-805 [Roessner 2002]
- T100A (site-directed mutagenesis, 75% reduced activity compared to the wild-type enzyme); Synechococcus elongatus PCC 7942 = FACHB-805 [Roessner 2002]
- T103A (site-directed mutagenesis, reduced activity compared to the wild-type enzyme); Homo sapiens [Mathews 2001]
- T227A (site-directed mutagenesis, slightly increased activity compared to the wild-type enzyme); Homo sapiens [Mathews 2001]
- T228A (site-directed mutagenesis, conserved residue near to the active site cleft, reduced activity compared to the wild-type enzyme); Homo sapiens [Mathews 2001]
- T228M (a naturally occuring mutation in the enzyme involved in congenital erythropoietic porphyria); Homo sapiens [Fortian 2011a]
- T228M (clinical mutation, altered tertiary structure); Homo sapiens [Mathews 2001]
- T228M a naturally occuring mutation, 97.5% activity compared to the wild-type enzyme; Homo sapiens [Fortian 2009]
- T62A (a naturally occuring mutation in the enzyme involved in congenital erythropoietic porphyria); Homo sapiens [Fortian 2011a]
- T62A (site-directed mutagenesis, conserved residue near to the active site cleft, unaltered activity level compared to the wild-type enzyme); Homo sapiens [Mathews 2001]
- T62A a naturally occuring mutation, 1.2% activity compared to the wild-type enzyme; Homo sapiens [Fortian 2009]
- V3F (a naturally occuring mutation in the enzyme involved in congenital erythropoietic porphyria); Homo sapiens [Fortian 2011a]
- V3F (clinical mutation, altered tertiary structure); Homo sapiens [Mathews 2001]
- V3F a naturally occuring mutation, 19.3% activity compared to the wild-type enzyme; Homo sapiens [Fortian 2009]
- V82F (a naturally occuring mutation in the enzyme involved in congenital erythropoietic porphyria); Homo sapiens [Fortian 2011a]
- V82F a naturally occuring mutation, 93.8% activity compared to the wild-type enzyme; Homo sapiens [Fortian 2009]
- V99A (5.9% of wild-type activity, homozygous mice are fetal lethals); Mus musculus [Bishop 2006]
- V99A (a naturally occuring mutation in the enzyme involved in congenital erythropoietic porphyria); Homo sapiens [Fortian 2011a]
- V99A a naturally occuring mutation, 88.2% activity compared to the wild-type enzyme; Homo sapiens [Fortian 2009]
- V99L (14.8% of wild-type activity); Mus musculus [Bishop 2006]
- Y166F (site-directed mutagenesis, more than 99% reduced activity compared to the wild-type enzyme); Synechococcus elongatus PCC 7942 = FACHB-805 [Roessner 2002]
- Y168A (site-directed mutagenesis, reduced activity compared to the wild-type enzyme); Homo sapiens [Mathews 2001]
- Y168F (1.7% of wild-type activity); Rattus norvegicus [Li 2007]
- Y19C (a naturally occuring mutation in the enzyme involved in congenital erythropoietic porphyria); Homo sapiens [Fortian 2011a]
- Y19C (clinical mutation, altered tertiary structure); Homo sapiens [Mathews 2001]
- Y19C a naturally occuring mutation, 13.1% activity compared to the wild-type enzyme; Homo sapiens [Fortian 2009]
- Y97F (74.1% of wild-type activity); Rattus norvegicus [Li 2007]

Subunits:
- enzyme structure, model; Homo sapiens [Schubert 2002]
- mapping of the URO-synthase active site by NMR perturbation studies, modelling by by in silico docking, active site structure, overview; Homo sapiens [Cunha 2007]
- observed interdomain flexibility might be important for catalysis, the active site is located between the domains; Homo sapiens [Mathews 2001]
- three-dimensional structure, overview; Homo sapiens, Pseudomonas syringae [Fortian 2011a]
- x * 28000; Homo sapiens [Fortian 2011a]
- x * 28712, calculated from sequence; Homo sapiens [Cunha 2007]
- x * 28807, MALDI-TOF mass spectrometry; Homo sapiens [Omata 2004]
- x * 30000, SDS-PAGE; Rattus norvegicus [Li 2007]
- x * 34000, precursor enzyme, x * 29000, mature enzyme; Arabidopsis thaliana [Tan 2008]
- x * 37000, SDS-PAGE; Homo sapiens [Ben Bdira 2014]
- monomer (SDS-PAGE, gel filtration); Euglena gracilis, Homo sapiens, Rattus norvegicus [Hart 1985, Tsai 1987, Smythe 1988]
- monomer (SDS-PAGE, gel filtration, nucleotide sequence); Escherichia coli, Bacillus subtilis [Alwan 1988, Stamford 1995]
- More a helical region in the molecule is essential to retain the kinetic stability of the folded conformation; Homo sapiens [Fortian 2009]

Molecular weight:
- enzyme exists in 2 interconvertible forms, separable on HPLC; Rattus norvegicus [Smythe 1988]
- purified enzyme is resolved in two bands, each possessing activity, by polyacrylamide gel electrophoresis; Rattus norvegicus [Kohashi 1988]
- 26000 Da (SDS-PAGE); Escherichia coli [Alwan 1988, Alwan 1989]
- 27890 Da (nucleotide sequence); Escherichia coli [Alwan 1988]
- 28000 Da (SDS-PAGE); Rattus norvegicus [Smythe 1988]
- 28000 Da (about); Homo sapiens [Schubert 2002]
- 28000 Da (x * 28000); Homo sapiens [Fortian 2011a]
- 28712 Da (x * 28712, calculated from sequence); Homo sapiens [Cunha 2007]
- 28807 Da (x * 28807, MALDI-TOF mass spectrometry); Homo sapiens [Omata 2004]
- 28810 Da (mass spectrometry); Homo sapiens [Cunha 2007]
- 29000 Da (gel filtration); Escherichia coli [Alwan 1988, Alwan 1989]
- 29000 Da (x * 34000, precursor enzyme, x * 29000, mature enzyme); Arabidopsis thaliana [Tan 2008]
- 29100 Da (nucleotide sequence); Bacillus subtilis [Stamford 1995]
- 29500 Da (SDS-PAGE); Homo sapiens [Tsai 1987]
- 30000 Da (gel filtration); Homo sapiens [Tsai 1987]
- 30000 Da (x * 30000, SDS-PAGE); Rattus norvegicus [Li 2007]
- 31000 Da (SDS-PAGE); Euglena gracilis [Hart 1985]
- 32000 Da (SDS-PAGE); Bacillus subtilis [Stamford 1995]
- 34000 Da (x * 34000, precursor enzyme, x * 29000, mature enzyme); Arabidopsis thaliana [Tan 2008]
- 36000 Da (gel filtration); Rattus norvegicus [Smythe 1988]
- 37000 Da (x * 37000, SDS-PAGE); Homo sapiens [Ben Bdira 2014]
- 38500 Da (SDS-PAGE, gel filtration); Euglena gracilis [Hart 1985]
- 41500 Da (gel filtration); Bacillus subtilis [Stamford 1995]
- 42000 Da (gel filtration); Rattus norvegicus [Kohashi 1984]

pH optimum:
- 7.4; Homo sapiens, Gallus gallus [Tsai 1987, Jordan 1980]
- 7.7-7.9; Mus musculus [Levin 1971]
- 7.8; Escherichia coli [Alwan 1989]
- 7.8-7.95; Homo sapiens [Wright 1983]
- 8 (assay at); Synechococcus elongatus PCC 7942 = FACHB-805 [Roessner 2002]
- 8 (in both phosphate and Tris buffer); Rattus norvegicus [Li 2007]
- 8.2; Homo sapiens [Cunha 2007]
- 8.2 (assay at); Homo sapiens, Pseudomonas syringae [Mathews 2001, Cunha 2007, Peng 2011]
- 8.2 (due to instability of preuroporphyrinogen at lower pH enzyme assay with preuroporphyrinogen at); Gallus gallus, Saccharomyces cerevisiae, Cereibacter sphaeroides [Jordan 1980]
- 8.3; Bacillus subtilis [Stamford 1995]

pH range:
- 6-9.5; Homo sapiens [Tsai 1987]
- 6.5-8.5 (at pH 6.5: 10% of optimum activity, at pH 8.5: 30% of optimum activity); Mus musculus [Levin 1971]
- 7-9 (at pH 7.0: 60% of optimum activity, at pH 9.0: 60% of optimum activity); Escherichia coli [Alwan 1989]
- 7.5-9 (pH 7.5: about 60% of maximal activity, pH 9.0: about 70% of maximal activity); Rattus norvegicus [Li 2007]

Temperature optimum:
- 25 °C (enzyme assay at); Euglena gracilis [Hart 1985]
- 37 assay at; Homo sapiens [Fortian 2009]
- 37 °C (assay at); Homo sapiens, Synechococcus elongatus PCC 7942 = FACHB-805, Pseudomonas syringae [Mathews 2001, Roessner 2002, Cunha 2007, Peng 2011]
- 37 °C (enzyme assay at); Rattus norvegicus [Clement 1982, Smythe 1988]
- 45 °C; Bacillus subtilis [Stamford 1995]

Thermal stability:
- extremely heat labile; Escherichia coli [Alwan 1988]
- more thermostable than enzymes from other sources; Bacillus subtilis [Stamford 1995]
- purified enzyme shows remarkable thermostability, particularly when kept in phosphate buffer containing DTT and EDTA, indicating that the activity may depend on its oxidation state; Homo sapiens [Omata 2004]
- the enzyme is metathermostabile, irreversible denaturation process. At physiological temperature and in vitro, UROIIIS has a half-life time of 61.1 h, a long time for the enzyme to exert its function in the cell, dynamic behavior of the protein, three-state model, overview. Thermodynamic versus kinetic stability, overview; Homo sapiens [Fortian 2011a]
- 20 °C (20% loss of activity in 10 min); Escherichia coli [Alwan 1989]
- 30 °C (pH 7.4, t1/2: more than 14 days); Homo sapiens [Cunha 2007]
- 30 °C (retention of 100% activity after 24 h); Bacillus subtilis [Stamford 1995]
- 35 °C (enzyme reaction linear up to 30 min); Homo sapiens [Wright 1983]
- 37 °C (about 20% loss of activity after 48 h, about 50% loss of activity after 72 h, buffer containing 1 mM DTT); Homo sapiens [Omata 2004]
- 45 °C (about 10% loss of activity after 24 h, buffer containing 1 mM DTT); Homo sapiens [Omata 2004]
- 45 °C (pH 7.4, t1/2: 1.9 days); Homo sapiens [Cunha 2007]
- 45 °C (retention of 90% activity after 24 h); Bacillus subtilis [Stamford 1995]
- 60 °C (about 75% loss of activity after 3 min, buffer containing 1 mM DTT); Homo sapiens [Omata 2004]
- 60 °C (completely inactivated in 1 min); Bacillus subtilis, Escherichia coli [Stamford 1995, Alwan 1989]
- 60 °C (pH 8.2, t1/2: less than 1 day); Homo sapiens [Cunha 2007]
- 60 °C (t1/2: 1 min); Homo sapiens [Tsai 1987]

Stability:
- 10% glycerol stabilizes the purified recombinant enzyme in 20 mM sodium phosphate, pH 7.45, 100 mM NaCl, 2 mM DTT, and 0.1 mM EDTA at -80°C; Homo sapiens [Cunha 2007]
- a helical region in the molecule is essential to retain the kinetic stability of the folded conformation; Homo sapiens [Fortian 2009]
- activity does not change after several cycles of freeze-and thawing in potassium phosphate buffer, pH 7.4, containing DTT and glycerol; Homo sapiens [Omata 2004]
- dithiothreitol stabilizes; Homo sapiens [Frydman 1974]
- enzyme reaction linear up to 30 min at 35¦C; Homo sapiens [Wright 1983]
- human erythrocyte enzyme more stable than wheat germ enzyme; Homo sapiens [Frydman 1974]
- purification needs to be carried out as close to 0¦C as possible; Escherichia coli [Alwan 1989]
- recombinant enzyme in cell lysate is unstable, glycerol stabilizes; Homo sapiens [Omata 2004]

Storage:
- -20¦C, several months; Homo sapiens [Wright 1983]
- -20¦C, stable to freezing; Escherichia coli [Alwan 1989]
- -70¦C, at least two years; Bacillus subtilis [Stamford 1995]
- -70¦C, several weeks; Euglena gracilis [Hart 1985]
- -80°C, stable for at least one year; Rattus norvegicus [Li 2007]
- 4 °C, stable for one week without significant change of activity; Rattus norvegicus [Li 2007]

Oxidation stability:
- not affected by N-bromosuccinimide oxidation; Homo sapiens [Frydman 1974]
- photooxidation in presence of Rose Bengal; Homo sapiens, Bacillus subtilis [Frydman 1974, Stamford 1995]

Crystal structure:
- 5 mg/ml purified recombinant wild-type and selenomethionine-enzyme, sitting drop vapour diffusion method, 4°C, equal volumes of protein solution, containing 10 mM Tris-HCl, pH 7.5, 1 mM dithiothreitol, and reservoir solution, containing 20% 2-methyl-2,4-pentanediol, 100 mM MES, pH 6.0, X-ray diffraction structure determination and analysis at 1.85-2.1 A resolution; Homo sapiens [Mathews 2001]
- purified recombinant enzyme, three apoenzyme forms, U3S1, U3S2, U3S3, and one enzyme-product complex form, vapor diffusion in sitting drop method, mixing 0.002 ml of protein with 0.002 ml of precipitant solution and equilibration over 1 mL of precipitant solution of different compositions, for U3S1, 1.2 M NaH2PO4, 0.8 M K2H2PO4, for U3S2, 21-24% PEG 8000, 0.2 M Mg-acetate, 0.1 M MES-HCl, pH 6.5, 0.2 M NaCl, and for U3S3, 18-24% PEG 8000, 0.1 M Tris-HCl, pH 8.5, 0.2 mM MgCl2, 4°C, 1-7 days, X-ray diffraction structure determination and analysis at 1.6-2.0 A resolution; Thermus thermophilus [Schubert 2008]
- purified wild-type recombinant His6-tagged U3S and selenomethionine-substituted derivative, 0.001 ml of 20 mg/ml protein in 20 mM Hepes, pH 7.2, 20 mM NaCl, is mixed with 0.001 ml of reservoir solution containing 20% PEG 3350, 0.2 M tri-Na citrate, and equilibrated against 0.1 ml of reservoir solution, about a month at 8°C and followed by microseeding method, X-ray diffraction structure determination and analysis at 2.5 A resolution, single wavelength anomalous dispersion method; Pseudomonas syringae [Peng 2011]

Cloning:
- DNA and amino acid sequence determination and analysis, expression of wild-type and mutant enzymes; Homo sapiens [Fortian 2009]
- expressed in Escherichia coli C41(DE3) cells; Homo sapiens [Ben Bdira 2014]
- expression in Escherichia coli; Bacillus subtilis, Mus musculus, Homo sapiens [Stamford 1995, Bishop 2006, Omata 2004, Cunha 2007]
- expression of His-tagged enzyme in Escherichia coli strain BL21(DE3); Thermus thermophilus [Schubert 2008]
- expression of His-tagged wild-type and mutant enzymes in Escherichia coli; Rattus norvegicus [Li 2007]
- expression of N-terminally His-tagged enzyme in Escherichia coli strain strain BL21(DE3); Homo sapiens [Cunha 2007]
- expression of the N-terminal His-tagged wild-type and mutant enzymes in Escherichia coli BL21(DE3); Homo sapiens [Mathews 2001]
- expression of wild-type UROIIIS and 25 point mutants in Escherichia coli; Homo sapiens [Fortian 2011a]
- gene cobA/hemD encoding the bifunctional uroporphyrinogen III synthase/methyltransferase, DNA and amino acid sequence determination and analysis, subcloning in Escherichia coli strain DH5alpha, expression in Escherichia coli strain BL21(DE3). Unsuccessful expressionin Lactococcus lactis strain NZ9000; Limosilactobacillus reuteri [Vannini 2011]
- gene HEM4, library screening and complementation studies, sequence comparisons, expression of the enzyme in the knockout Saccharomyces cerevisiae S150-2B strain, overvexpression of the His-tagged enzyme in Escherichia coli BL21(DE3) cells; Arabidopsis thaliana [Tan 2008]
- gene pspto_0129, expression of His6-tagged enzyme in Escherichia coli strain BL21 (DE3). The selenomethionine-substituted derivative is produced by expression in an Escherichia coli methionine auxotrophic strain B834(DE3); Pseudomonas syringae [Peng 2011]
- overexpression as N-terminally his-tagged enzyme in Escherichia coli; Synechococcus elongatus PCC 7942 = FACHB-805 [Roessner 2002]
- overproduction; Escherichia coli [Alwan 1989]
- semi-quantitative real-time PCR analysis of ubiquitous and erythroid-specific UROS mRNAs, expression analysis; Homo sapiens [Vargas 2008]
- stably expression of GFP-tagged UROIIIS-WT or UROIIIS-C73R proteins in MLP29cell lines, reduced expression levels of C73R-UROIIIS in the mammalian cells; Homo sapiens [Fortian 2011b]

References:
[Hart 1985] Hart, G.J.; Battersby, A.R. Purification and properties of uroporphyrinogen III synthase (co-synthase) from Euglena gracilis (1985), Biochem. J., 232, 151-160.
[Tsai 1987] Tsai, S.F.; Bishop, D.F.; Desnick, R.J. Purification and properties of uroporphyrinogen III synthase from human erythrocytes (1987), J. Biol. Chem., 262, 1268-1273.
[Clement 1982] Clement, R.P.; Kohashi, M.; Piper, W.N. Rat hepatic uroporphyrinogen III cosynthase: Purification, properties and inhibition by metal ions (1982), Arch. Biochem. Biophys., 214, 657-667.
[Kohashi 1984] Kohashi, M.; Clement, R.P.; Tse, J.; Piper, W.N. Rat hepatic uroporphyrinogen III co-synthase. Purification and evidence for a bound folate coenzyme participating in the biosynthesis of uroprphyrinogen III (1984), Biochem. J., 220, 755-765.
[Alwan 1988] Alwan, A.F.; Jordan, P.M. Isolation of uroporphyrinogen III synthase from Escherichia coli (1988), Biochem. Soc. Trans., 16, 965-966.
[Smythe 1988] Smythe, E.; Williams, D.C. Rat liver uroporphyrinogen III synthase has similar properties to the enzyme from Euglena gracilis, including absence of a requirement for a reversibly bound cofactor for activity (1988), Biochem. J., 253, 275-279.
[Levin 1971] Levin, E.Y. Enzymatic properties of uroporphyrinogen III cosynthetase (1971), Biochemistry, 10, 4669-4675.
[Wright 1983] Wright, D.J.; Lim, C.K. Simultaneous determination of hydroxymethylbilane synthase and uroporphyrinogen III synthase in erythrocytes by high-performance liquid chromatography (1983), Biochem. J., 213, 85-88.
[Frydman 1974] Frydman, R.B.; Feinstein, G. Studies on porphobilinogen deaminase and uroporphyrinogen III cosynthase from human erythrocytes (1974), Biochim. Biophys. Acta, 350, 358-373.
[Jordan 1980] Jordan, P.M.; Berry, A. Preuroporphyrinogen, a universal intermediate in the biosynthesis of uroporphyrinogen III (1980), FEBS Lett., 112, 86-88.
[Stamford 1995] Stamford, N.P.J.; Capretta, A.; Battersby, A.R. Expression, purification and characterisation of the product from the Bacillus subtilis hemD gene, uroporphyrinogen III synthase (1995), Eur. J. Biochem., 231, 236-241.
[Alwan 1989] Alwan, A.F.; Mgbeje, B.I.A.; Jordan, P.M. Purification and properties of uroporphyrinogen III synthase (co-synthase) from an overproducing recombinant strain of Escherichia coli K-12 (1989), Biochem. J., 264, 397-402.
[Kohashi 1988] Kohashi, M. Folate binding protein in the heme biosynthesis. Purification and evidence for a bound folate coenzyme participating in the biosynthesis of uroporphyrinogen III (1988), Vitamins (Kyoto), 62, 541-547.
[Schubert 2002] Schubert, H.L.; Raux, E.; Matthews, M.A.; Phillips, J.D.; Wilson, K.S.; Hill, C.P.; Warren, M.J. Structural diversity in metal ion chelation and the structure of uroporphyrinogen III synthase (2002), Biochem. Soc. Trans., 30, 595-600.
[Mathews 2001] Mathews, M.A.; Schubert, H.L.; Whitby, F.G.; Alexander, K.J.; Schadick, K.; Bergonia, H.A.; Phillips, J.D.; Hill, C.P. Crystal structure of human uroporphyrinogen III synthase (2001), EMBO J., 20, 5832-5839.
[Roessner 2002] Roessner, C.A.; Ponnamperuma, K.; Scott, A.I. Mutagenesis identifies a conserved tyrosine residue important for the activity of uroporphyrinogen III synthase from Anacystis nidulans (2002), FEBS Lett., 525, 25-28.
[Bishop 2006] Bishop, D.F.; Johansson, A.; Phelps, R.; Shady, A.A.; Ramirez, M.C.; Yasuda, M.; Caro, A.; Desnick, R.J. Uroporphyrinogen III synthase knock-in mice have the human congenital erythropoietic porphyria phenotype, including the characteristic light-induced cutaneous lesions (2006), Am. J. Hum. Genet., 78, 645-658.
[Omata 2004] Omata, Y.; Sakamoto, H.; Higashimoto, Y.; Hayashi, S.; Noguchi, M. Purification and characterization of human uroporphyrinogen III synthase expressed in Escherichia coli (2004), J. Biochem., 136, 211-220.
[Wiederholt 2006] Wiederholt, T.; Poblete-Gutierrez, P.; Gardlo, K.; Goerz, G.; Bolsen, K.; Merk, H.F.; Frank, J. Identification of mutations in the uroporphyrinogen III cosynthase gene in German patients with congenital erythropoietic porphyria (2006), Physiol. Res., 55, S85-S92.
[Li 2007] Li, N.; Ma, D.L.; Liu, X.; Wu, L.; Chu, X.; Wong, K.Y.; Li, D. Characterization of His-tagged rat uroporphyrinogen III synthase wild-type and variant enzymes (2007), Protein J., 26, 569-576.
[Cunha 2007] Cunha, L.; Kuti, M.; Bishop, D.F.; Mezei, M.; Zeng, L.; Zhou, M.M.; Desnick, R.J. Human uroporphyrinogen III synthase: NMR-based mapping of the active site (2007), Proteins, 71, 855-873.
[Tan 2008] Tan, F.; Cheng, Q.; Saha, K.; Heinemann, I.U.; Jahn, M.; Jahn, D.; Smith, A.G. Identification and characterization of the Arabidopsis gene encoding the tetrapyrrole biosynthesis enzyme uroporphyrinogen III synthase (2008), Biochem. J., 410, 291-299.
[Schubert 2008] Schubert, H.L.; Phillips, J.D.; Heroux, A.; Hill, C.P. Structure and mechanistic implications of a uroporphyrinogen III synthase-product complex (2008), Biochemistry, 47, 8648-8655.
[Fortian 2009] Fortian, A.; Castano, D.; Ortega, G.; Lain, A.; Pons, M.; Millet, O. Uroporphyrinogen III synthase mutations related to congenital erythropoietic porphyria identify a key helix for protein stability (2009), Biochemistry, 48, 454-461.
[Vargas 2008] Vargas, P.D.; Furuyama, K.; Sassa, S.; Shibahara, S. Hypoxia decreases the expression of the two enzymes responsible for producing linear and cyclic tetrapyrroles in the heme biosynthetic pathway (2008), FEBS J., 275, 5947-5959.
[Kang 2009] Kang, T.; Oh, S.; Kim, M.; Lee, J.; Kim, S. Compound heterozygosity for a premature termination codon and missense mutation in the exon 10 of the uroporphyrinogen III cosynthase gene causes a severe phenotype of congenital erythropoietic porphyria (2009), J. Eur. Acad. Dermatol. Venereol., 23, 470-471.
[Fortian 2011a] Fortian, A.; Castano, D.; Gonzalez, E.; Lain, A.; Falcon-Perez, J.M.; Millet, O. Structural, thermodynamic, and mechanistical studies in uroporphyrinogen III synthase: Molecular basis of congenital erythropoietic porphyria (2011), Adv. Protein Chem. Struct. Biol., 83, 43-74.
[Peng 2011] Peng, S.; Zhang, H.; Gao, Y.; Pan, X.; Cao, P.; Li, M.; Chang, W. Crystal structure of uroporphyrinogen III synthase from Pseudomonas syringae pv. tomato DC3000 (2011), Biochem. Biophys. Res. Commun., 408, 576-581.
[Vannini 2011] Vannini, V.; Rodriguez, A.; Vera, J.L.; de Valdez, G.F.; Taranto, M.P.; Sesma, F. Cloning and heterologous expression of Lactobacillus reuteri uroporphyrinogen III synthase/methyltransferase gene (cobA/hemD): preliminary characterization (2011), Biotechnol. Lett., 33, 1625-1632.
[Fortian 2011b] Fortian, A.; Gonzalez, E.; Castano, D.; Falcon-Perez, J.M.; Millet, O. Intracellular rescue of the uroporphyrinogen III synthase activity in enzymes carrying the hotspot mutation C73R (2011), J. Biol. Chem., 286, 13127-13133.
[Ben Bdira 2014] Ben Bdira, F.; Gonzalez, E.; Pluta, P.; Lain, A.; Sanz-Parra, A.; Falcon-Perez, J.M.; Millet, O. Tuning intracellular homeostasis of human uroporphyrinogen III synthase by enzyme engineering at a single hotspot of congenital erythropoietic porphyria (2014), Hum. Mol. Genet., 23, 5805-5813.
[Moghbeli 2012] Moghbeli, M.; Maleknejad, M.; Arabi, A.; Abbaszadegan, M.R. Mutational analysis of uroporphyrinogen III cosynthase gene in Iranian families with congenital erythropoietic porphyria (2012), Mol. Biol. Rep., 39, 6731-6735.